A microbial biotransformation rule
Aerobic Likelihood: Unlikely
EAWAG-BBD Reaction(s):
- 4-Amino-2-hydroxylamino-6-nitrotoluene (Cc1c(NO)cc(N)cc1[N+]([O-])=O) + NADP+ => 4-Amino-2-nitroso-6-nitrotoluene (Cc1c(cc(N)cc1[N+]([O-])=O)N=O) + NADPH + H+; catalysed by 4-amino-2-nitroso-6-nitrotoluene reductase (EC 1.7.1.-); reference: Fiorella PD, Spain JC. Appl Environ Microbiol (1997) 63(5): 2007-2015.
Enzymes whose known reactions match this rule in silico (enviLink): 4-amino-2-nitroso-6-nitrotoluene reductase (EC 1.7.1.-).

Rule bt0079: Hydroxylaminobenzenoid -> Nitrosobenzenoid.